SynGO synapse annotation of Slc1a1
GO-CAM causal activity model. Organism: Mus musculus.
Rationale: Fig 6A shows that theta burst stimulation induces LTP in the Schaffer collateral pathway (Test) not in the control pathway (ctrl). The LTP is absent in the EAAC1 knockout mouse (Fig 6C, D), and can be restored by Ifenprodil (Fig 6E, F), an NR2B-NMDA receptor antagonist. This indicates that EAAC1 limits NR2B NMDA receptor activation (see Fig 5), and modulation of this activation is affecting TBS LTP. Incubating the WT slice in DHK, a specific GLT-1 blocker, did not affect LTP, showing that this effect is specific for EAAC1 transporters and not extended to other glutamate transporters.. Experimental description: M&M: "EAAC1 knock-out (KO; Memorec Stoffel) and wild- type (WT) mice [from postnatal day (P) 14 ..."
Gene products: Slc1a1

Annotated activities:
1. activity of Slc1a1 [field potential recording, knockout: PMID 19923291]
   part of: postsynaptic modulation of chemical synaptic transmission (occurs in Schaffer collateral - CA1 synapse) [PMID 19923291]